Increased, Intracellular Calcium overload leads to Disruption, neurotransmitter release
Key event relationship 3256, AOP-Wiki
Upstream event: Increased, Intracellular Calcium overload
Downstream event: Disruption, neurotransmitter release

Part of:
- Binding and activation of GPER leading to learning and memory impairments (AOP 535)